MNXR200622: reaction in the MetaNetX namespace

Reaction: UDP + alpha-D-Glu-(1->6)-alpha-D,D-Hep-(1->3)-beta-L-Fuc-(1->3)-alpha-D-GlcNAc-diphospho-ditrans,octacis-undecaprenol + H(+) = UDP-alpha-D-glucose + alpha-D,D-Hep-(1->3)-beta-L-Fuc-(1->3)-alpha-D-GlcNAc-diphospho-ditrans,octacis-undecaprenol
Mass and charge balanced.
Compounds:
- UDP (MNXM1102128; chebi:58223), C9H11N2O12P2, charge -3, SMILES O=C1C=CN([C@@H]2O[C@H](COP(=O)([O-])OP(=O)([O-])[O-])[C@@H](O)[C@H]2O)C(=O)N1
- alpha-D-Glu-(1->6)-alpha-D,D-Hep-(1->3)-beta-L-Fuc-(1->3)-alpha-D-GlcNAc-diphospho-ditrans,octacis-undecaprenol (MNXM1560178; metacycM:CPD2DNV-25), C82H135NO27P2, charge -2, SMILES CC(=O)N[C@H]1[C@@H](OP(=O)([O-])OP(=O)([O-])OC/C=C(/C)CC/C=C(/C)CC/C=C(/C)CC/C=C(/C)CC/C=C(/C)CC/C=C(/C)CC/C=C(/C)CC/C=C(/C)CC/C=C(\C)CC/C=C(\C)CCC=C(C)C)O[C@H](CO)[C@@H](O)[C@@H]1O[C@H]1O[C@@H](C)[C@@H](O)[C@@H](O[C@H]2O[C@H]([C@@H](CO)O[C@H]3O[C@H](CO)[C@@H](O)[C@H](O)[C@H]3O)[C@@H](O)[C@H](O)[C@@H]2O)[C@@H]1O
- H(+) (MNXM1; mnx:PROTON), H, charge 1, SMILES [H+]
- UDP-alpha-D-glucose (MNXM1364019; chebi:58885), C15H22N2O17P2, charge -2, SMILES O=C1C=CN([C@@H]2O[C@H](COP(=O)([O-])OP(=O)([O-])O[C@H]3O[C@H](CO)[C@@H](O)[C@H](O)[C@H]3O)[C@@H](O)[C@H]2O)C(=O)N1
- alpha-D,D-Hep-(1->3)-beta-L-Fuc-(1->3)-alpha-D-GlcNAc-diphospho-ditrans,octacis-undecaprenol (MNXM1560177; metacycM:CPD2DNV-24), C76H125NO22P2, charge -2, SMILES CC(=O)N[C@H]1[C@@H](OP(=O)([O-])OP(=O)([O-])OC/C=C(/C)CC/C=C(/C)CC/C=C(/C)CC/C=C(/C)CC/C=C(/C)CC/C=C(/C)CC/C=C(/C)CC/C=C(/C)CC/C=C(\C)CC/C=C(\C)CCC=C(C)C)O[C@H](CO)[C@@H](O)[C@@H]1O[C@H]1O[C@@H](C)[C@@H](O)[C@@H](O[C@H]2O[C@H]([C@H](O)CO)[C@@H](O)[C@H](O)[C@@H]2O)[C@@H]1O
EC numbers: 2.4.1

The same reaction in each source database:
- MetaCyc RXN2DNV-21: UDP-alpha-D-glucose + alpha-D,D-Hep-(1->3)-beta-L-Fuc-(1->3)-alpha-D-GlcNAc-diphospho-ditrans,octacis-undecaprenol => alpha-D-Glu-(1->6)-alpha-D,D-Hep-(1->3)-beta-L-Fuc-(1->3)-alpha-D-GlcNAc-diphospho-ditrans,octacis-undecaprenol + UDP + H+
